Organism: Shewanella sediminis (strain HAW-EB3)

Sub-pathway: D-fructose 6-phosphate from N-acetylneuraminate
Step 5 of 5: Glucosamine-6-phosphate deaminase, gene nagB (Ssed_0844), UniProt A8FRI2, EC 3.5.99.6
  alpha-D-glucosamine 6-phosphate + H2O = beta-D-fructose 6-phosphate + NH4(+) [RHEA:12172]
  Evidence for the pathway: by sequence model

Pathway: N-acetylneuraminate degradation (amino-sugar metabolism) in Shewanella sediminis (strain HAW-EB3).
